MNXR180815: phospholipid: diacylglycerol acyltransferase (16:0)

Reaction: 1,2-Diacyl-sn-glycerol (1-(11Z)-octadecenoyl,2-(9Z)-octadecenoyl, 18:1(11Z)/18:1(9Z)) (MNXM145566) + 1-(11Z)-octadecenoyl,2-hexadecanoyl-sn-glycerol 3-phosphate (MNXM145696) = Triacylglycerol (18:1(11Z)/18:1(9Z)/16:0) (MNXM728758) + 1-octadec-11-enoyl-sn-glycerol 3-phosphate (MNXM732146)
Not balanced or not checked.

The same reaction in each source database:
- ModelSEED rxn35057 (phospholipid: diacylglycerol acyltransferase (16:0); R_PLDAGAT18111Z1819Z1601): 1,2-Diacyl-sn-glycerol (1-(11Z)-octadecenoyl,2-(9Z)-octadecenoyl, 18:1(11Z)/18:1(9Z)) + 1-(11Z)-octadecenoyl,2-hexadecanoyl-sn-glycerol 3-phosphate = 1-octadec-11-enoyl-sn-glycerol 3-phosphate + Triacylglycerol (18:1(11Z)/18:1(9Z)/16:0)
